IL1RAPL2: pathway-derived functional interactions
Reactome functional interaction network. Organism: Homo sapiens.

IL1RAPL2 is functionally linked, without direction, to [same complex, shared input] PTPRD.